MNXR148267: flavonoid,NADPH:oxygen oxidoreductase (3'-hydroxylating)

Reaction: flavonoid (MNXM11588) + O2 (MNXM735438) + NADPH (MNXM738702) = NADP(+) (MNXM5) + 3'-Hydroxyflavonoid (MNXM728444) + H2O (WATER)
Not balanced or not checked.
Compounds:
- flavonoid (MNXM11588; chebi:47916)
- O2 (MNXM735438; chebi:15379), O2, charge 0, SMILES O=O
- NADPH (MNXM738702; chebi:57783), C21H26N7O17P3, charge -4, SMILES NC(=O)C1=CN([C@@H]2O[C@H](COP(=O)([O-])OP(=O)([O-])OC[C@H]3O[C@@H](N4C=NC5=C4N=CN=C5N)[C@H](OP(=O)([O-])[O-])[C@@H]3O)[C@@H](O)[C@H]2O)C=CC1
- NADP(+) (MNXM5; chebi:58349), C21H25N7O17P3, charge -3, SMILES NC(=O)C1=CC=C[N+]([C@@H]2O[C@H](COP(=O)([O-])OP(=O)([O-])OC[C@H]3O[C@@H](N4C=NC5=C4N=CN=C5N)[C@H](OP(=O)([O-])[O-])[C@@H]3O)[C@@H](O)[C@H]2O)=C1
- 3'-Hydroxyflavonoid (MNXM728444; seedM:cpd12187)
- H2O (WATER; mnx:WATER), H2O, charge 0, SMILES [H]O[H]
EC numbers: 1.14.13.21 (Transferred entry: 1.14.14.82)

The same reaction in each source database:
- ModelSEED rxn06426 (flavonoid,NADPH:oxygen oxidoreductase (3'-hydroxylating); R03615): NADPH + O2 + Flavonoid = H2O + NADP + H+ + 3'-Hydroxyflavonoid
